17-beta-hydroxysteroid dehydrogenase 14 (gene HSD17B14, UniProt Q9MYP6, BMDBP01030)

Organism: Bos taurus
Type: enzyme
EC: 1.1.1.122
General function: Lipid transport and metabolism
Specific function: Has NAD-dependent 17-beta-hydroxysteroid dehydrogenase activity. Converts oestradiol to oestrone. The physiological substrate is not known. Acts on oestradiol and 5-androstene-3-beta,17-beta-diol (in vitro) (By similarity).

Associated metabolites
NAD